6alpha-Hydroxycortisol
KEGG compound C15291
Also called: 6alpha,11beta,17,21-Tetrahydroxypregn-4-ene-3,20-dione

Properties:
* Formula: C21H30O6
* Exact mass: 378.2042
* Mol weight: 378.4593

Cross-references:
* CAS: 2242-98-0
* PubChem: 17396288
* ChEBI: 79793
* NIKKAJI: J437.565C
